Organism: Mannheimia succiniciproducens (strain KCTC 0769BP / MBEL55E)

Member: Anhydro-N-acetylmuramic acid kinase, gene anmK (MS1946), UniProt Q65R57, EC 2.7.1.170
  1,6-anhydro-N-acetyl-beta-muramate + ATP + H2O = N-acetyl-D-muramate 6-phosphate + ADP + H(+) [RHEA:24952]
  Evidence for the pathway: by sequence model
Member: N-acetylmuramic acid 6-phosphate etherase, gene murQ (MS1987), UniProt Q65R16, EC 4.2.1.126
  N-acetyl-D-muramate 6-phosphate + H2O = N-acetyl-D-glucosamine 6-phosphate + (R)-lactate [RHEA:26410]
  Evidence for the pathway: by sequence model
Member: N-acetyl-D-glucosamine kinase, gene nagK (MS1527), UniProt Q65SC6, EC 2.7.1.59
  N-acetyl-D-glucosamine + ATP = N-acetyl-D-glucosamine 6-phosphate + ADP + H(+) [RHEA:17417]
  Evidence for the pathway: by sequence model
Member: Beta-hexosaminidase, gene nagZ (MS0396), UniProt Q65VK7, EC 3.2.1.52
  Hydrolysis of terminal non-reducing N-acetyl-D-hexosamine residues in N-acetyl-beta-D-hexosaminides.
  Location: Cytoplasm
  Evidence for the pathway: by sequence model

Pathway: peptidoglycan recycling (cell wall biogenesis) in Mannheimia succiniciproducens (strain KCTC 0769BP / MBEL55E).
